Curated chemical-gene interactions, Comparative Toxicogenomics Database
Organism: Sus scrofa

The compound results in increased expression of mRNA:
- ATF4, ATF6, BAX, CASP3, CASP9, CAT, DDIT3, EIF2AK3, EIF2S1, ERN1, GSTO1, HSP90B1, MFN1, PCNA, SDHA, SOD2, XBP1 (PMID 36584959)
- CXCL8, HMOX1, IL1B, NOS2 (PMID 35388968)
- IL6, NFE2L2, NFKB1, NQO1 (PMID 31677563)

The compound results in increased expression of protein:
- ATF4, EIF2AK3, EIF2S1, HSP90B1, IL10, IL1B, IL6, PCNA, TNF (PMID 36584959)
- NFE2L2 (PMID 31677563)

The compound results in decreased expression of mRNA:
- CLDN1, GCLM, GPX1, HMOX1, TJP1 (PMID 31677563)
- KEAP1 (PMID 35388968)

The compound results in decreased expression of protein:
- CLDN1 (PMID 36584959)
- SQSTM1 (PMID 35388968)

The compound results in decreased activity of protein:
- GPX1, SOD1 (PMID 35388968)

The compound affects the secretion of protein:
- IL6, TNF (PMID 35388968)

The compound results in increased activity of protein:
- CAT (PMID 31677563)

The compound results in increased secretion of protein:
- IL1B (PMID 35388968)

The compound results in increased phosphorylation of protein:
- RELA (PMID 35388968)

Interactions in context:
- Betaine inhibits the reaction [the compound results in increased expression of ATF4 mRNA] (PMID 36584959)
- Betaine inhibits the reaction [the compound results in increased expression of ATF4 protein] (PMID 36584959)
- Betaine inhibits the reaction [the compound results in increased expression of ATF6 mRNA] (PMID 36584959)
- [Betaine co-treated with the compound] results in increased expression of BAX mRNA (PMID 36584959)
- Betaine inhibits the reaction [the compound results in increased expression of CASP3 mRNA] (PMID 36584959)
- Betaine inhibits the reaction [the compound results in increased expression of CASP9 mRNA] (PMID 36584959)
- Betaine inhibits the reaction [the compound results in increased expression of CAT mRNA] (PMID 36584959)
- Betaine inhibits the reaction [the compound results in decreased expression of CLDN1 mRNA] (PMID 36584959)
- Betaine inhibits the reaction [the compound results in decreased expression of CLDN1 protein] (PMID 36584959)
- pyrrolidine dithiocarbamic acid inhibits the reaction [the compound results in increased expression of CXCL8 mRNA] (PMID 35388968)
- Betaine inhibits the reaction [the compound results in increased expression of DDIT3 mRNA] (PMID 36584959)
- Betaine inhibits the reaction [the compound results in increased expression of EIF2AK3 mRNA] (PMID 36584959)
- Betaine inhibits the reaction [the compound results in increased expression of EIF2AK3 protein] (PMID 36584959)
- Betaine inhibits the reaction [the compound results in increased expression of EIF2S1 mRNA] (PMID 36584959)
- Betaine inhibits the reaction [the compound results in increased expression of EIF2S1 protein] (PMID 36584959)
- Betaine inhibits the reaction [the compound results in increased expression of ERN1 mRNA] (PMID 36584959)
- [Betaine co-treated with the compound] results in increased expression of GPX2 mRNA (PMID 36584959)
- the compound results in increased expression of and affects the localization of HMOX1 protein (PMID 35388968)
- Betaine inhibits the reaction [the compound results in increased expression of HSP90B1 mRNA] (PMID 36584959)
- Betaine inhibits the reaction [the compound results in increased expression of HSP90B1 protein] (PMID 36584959)
- pyrrolidine dithiocarbamic acid inhibits the reaction [the compound results in increased expression of IL1B mRNA] (PMID 35388968)
- pyrrolidine dithiocarbamic acid inhibits the reaction [the compound results in increased expression of IL6 mRNA] (PMID 35388968)
- Betaine inhibits the reaction [the compound results in increased expression of MFN1 mRNA] (PMID 36584959)
- Betaine inhibits the reaction [the compound results in increased expression of NFE2L2 mRNA] (PMID 36584959)
- the compound results in increased expression of and affects the localization of NFE2L2 protein (PMID 35388968)
- the compound results in decreased expression of and results in increased phosphorylation of NFKBIA protein (PMID 35388968)
- Betaine inhibits the reaction [the compound results in increased expression of NQO1 mRNA] (PMID 36584959)
- Betaine inhibits the reaction [the compound results in increased expression of PCNA mRNA] (PMID 36584959)
- Betaine inhibits the reaction [the compound results in increased expression of PCNA protein] (PMID 36584959)
- Betaine inhibits the reaction [the compound results in increased expression of SDHA mRNA] (PMID 36584959)
- Betaine inhibits the reaction [the compound results in increased expression of SOD2 mRNA] (PMID 36584959)
- Acetylcysteine inhibits the reaction [the compound results in decreased expression of SQSTM1 protein] (PMID 35388968)
- [Betaine co-treated with the compound] results in decreased expression of UQCRB mRNA (PMID 36584959)
- Betaine inhibits the reaction [the compound results in increased expression of XBP1 mRNA] (PMID 36584959)

Effects on cell and tissue processes:
- Betaine inhibits the reaction [[the compound results in increased detection of oxidative stress] which results in increased abundance of Malondialdehyde], in Jejunum (PMID 36584959)
- the compound results in increased detection of oxidative stress, in Jejunum (PMID 36584959)
- [the compound results in increased detection of oxidative stress] which results in increased abundance of Hydrogen Peroxide, in Jejunum (PMID 36584959)
- [the compound results in increased detection of oxidative stress] which results in increased abundance of Malondialdehyde, in Jejunum (PMID 36584959)
- the compound results in increased glutathione peroxidase activity, in Jejunum (PMID 36584959)
- the compound affects lipid catabolic process, in Duodenum (PMID 31677563)
- [the compound affects lipid catabolic process] which results in increased abundance of Malondialdehyde, in Duodenum (PMID 31677563)
- Acetylcysteine inhibits the reaction [the compound results in increased positive regulation of autophagy], in Jejunum, Epithelial Cells, Cell Line (PMID 35388968)
- the compound results in increased positive regulation of autophagy, in Jejunum, Epithelial Cells, Cell Line (PMID 35388968)
- Acetylcysteine inhibits the reaction [the compound results in increased positive regulation of reactive oxygen species biosynthetic process], in Jejunum, Epithelial Cells, Cell Line (PMID 35388968)
- the compound results in increased positive regulation of reactive oxygen species biosynthetic process, in Jejunum, Epithelial Cells, Cell Line (PMID 35388968)
- [the compound results in increased protein localization to nuclear body] which affects the localization of HMOX1 protein, in Jejunum, Epithelial Cells, Cell Line (PMID 35388968)
- [the compound results in increased protein localization to nuclear body] which affects the localization of NFE2L2 protein, in Jejunum, Epithelial Cells, Cell Line (PMID 35388968)
- [Betaine co-treated with the compound] results in increased superoxide dismutase activity, in Jejunum (PMID 36584959)
- the compound results in increased superoxide dismutase activity, in Duodenum (PMID 31677563)

Compound: Glyphosate (MeSH D000097797)
